Staphylococcus aureus N315 (BioModels MODEL2007150001): Purine metabolism
Organism: Staphylococcus aureus
75 reactions and 55 genes.
The model assigns no subsystems; reactions are grouped by the KEGG pathway of their KEGG reaction, so a group may be only a fragment of its pathway.

1. IMP:NAD+ oxidoreductase (R01130), EC 1.1.1.205
   IMP + NAD+ + H2O <=> Xanthosine 5'-phosphate + NADH + H+  (cytosol)
   Genes: SA0375

2. XMP:pyrophosphate phosphoribosyltransferase (R02142), EC 2.4.2.8, 2.4.2.22
   Xanthosine 5'-phosphate + Diphosphate <=> Xanthine + 5-Phospho-alpha-D-ribose 1-diphosphate  (cytosol)
   Genes: SA0468 or SA0373

3. 5-Phosphoribosylamine:pyrophosphate phosphoribosyltransferase (R01072), EC 2.4.2.14
   5-Phosphoribosylamine + Diphosphate + L-Glutamate <=> L-Glutamine + 5-Phospho-alpha-D-ribose 1-diphosphate + H2O  (cytosol)
   Genes: SA0922

4. Xanthosine-5'-phosphate:L-glutamine amido-ligase (AMP-forming) (R01231), EC 6.3.5.2
   ATP + Xanthosine 5'-phosphate + L-Glutamine + H2O <=> AMP + Diphosphate + GMP + L-Glutamate  (cytosol)
   Genes: SA0376

5. 5'-Phosphoribosylformylglycinamide:L-glutamine amido-ligase (R04463), EC 6.3.5.3
   ATP + 5'-Phosphoribosyl-N-formylglycinamide + L-Glutamine + H2O <=> ADP + Orthophosphate + 2-(Formamido)-N1-(5'-phosphoribosyl)acetamidine + L-Glutamate  (cytosol)
   Genes: SA0919 or SA0920 or SA0921

6. 2-(Formamido)-N1-(5-phosphoribosyl)acetamidine cyclo-ligase (R04208), EC 6.3.3.1
   ATP + 2-(Formamido)-N1-(5'-phosphoribosyl)acetamidine <=> ADP + Orthophosphate + Aminoimidazole ribotide  (cytosol)
   Genes: SA0923

7. 1-(5-Phospho-D-ribosyl)-5-amino-4-imidazolecarboxylate carboxy-lyase (R04209), EC 4.1.1.21
   1-(5-Phospho-D-ribosyl)-5-amino-4-imidazolecarboxylate <=> Aminoimidazole ribotide + CO2  (cytosol)

8. NADH:guanosine-5'-phosphate oxidoreductase(deaminating) (R01134), EC 1.7.1.7
   IMP + Ammonia + NADP+ <=> GMP + NADPH + H+  (cytosol)
   Genes: SA1172

9. GMP:pyrophosphate phosphoribosyltransferase (R01229), EC 2.4.2.7, 2.4.2.8, 2.4.2.22
   GMP + Diphosphate <=> Guanine + 5-Phospho-alpha-D-ribose 1-diphosphate  (cytosol)
   Genes: SA1461 or SA0468 or SA0373

10. AMP:pyrophosphate phosphoribosyltransferase (R00190), EC 2.4.2.7, 2.4.2.8
   AMP + Diphosphate <=> Adenine + 5-Phospho-alpha-D-ribose 1-diphosphate  (cytosol)
   Genes: SA1461 or SA0468

11. 1-(5'-Phosphoribosyl)-5-amino-4-imidazolecarboxamide:pyrophosphate (R04378), EC 2.4.2.7
   1-(5'-Phosphoribosyl)-5-amino-4-imidazolecarboxamide + Diphosphate <=> 5-Amino-4-imidazolecarboxyamide + 5-Phospho-alpha-D-ribose 1-diphosphate  (cytosol)
   Genes: SA1461

12. IMP:pyrophosphate phosphoribosyltransferase (R01132), EC 2.4.2.8
   IMP + Diphosphate <=> Hypoxanthine + 5-Phospho-alpha-D-ribose 1-diphosphate  (cytosol)
   Genes: SA0468

13. ATP:D-ribose-5-phosphate pyrophosphotransferase (R01049), EC 2.7.6.1
   ATP + D-Ribose 5-phosphate <=> AMP + 5-Phospho-alpha-D-ribose 1-diphosphate  (cytosol)
   Genes: SA0458

14. inosine:orthophosphate ribosyltransferase (R01863), EC 2.4.2.1, 2.4.2.15
   Inosine + Orthophosphate <=> Hypoxanthine + alpha-D-Ribose 1-phosphate  (cytosol)
   Genes: SA0131 or SA1940

15. Deoxyinosine:orthophosphate ribosyltransferase (R02748), EC 2.4.2.1, 2.4.2.4
   Deoxyinosine + Orthophosphate <=> Hypoxanthine + 2-Deoxy-D-ribose 1-phosphate  (cytosol)
   Genes: SA0131 or SA1940

16. Inosine ribohydrolase (R01770), EC 3.2.2.1, 3.2.2.2, 3.2.2.8
   Inosine + H2O <=> Hypoxanthine + D-Ribose  (cytosol)
   Genes: SA2078

17. Adenosine ribohydrolase (R01245), EC 3.2.2.1, 3.2.2.7, 3.2.2.8
   Adenosine + H2O <=> Adenine + D-Ribose  (cytosol)
   Genes: SA2078

18. Guanosine ribohydrolase (R01677), EC 3.2.2.1, 3.2.2.8
   Guanosine + H2O <=> Guanine + D-Ribose  (cytosol)
   Genes: SA2078

19. Deoxyguanosine:orthophosphate ribosyltransferase (R01969), EC 2.4.2.1, 2.4.2.4
   Deoxyguanosine + Orthophosphate <=> Guanine + 2-Deoxy-D-ribose 1-phosphate  (cytosol)
   Genes: SA0131 or SA1940

20. guanosine:orthophosphate ribosyltransferase (R02147), EC 2.4.2.1, 2.4.2.15
   Guanosine + Orthophosphate <=> Guanine + alpha-D-Ribose 1-phosphate  (cytosol)
   Genes: SA0131 or SA1940

21. Adenosine:orthophosphate ribosyltransferase (R01561), EC 2.4.2.1
   Adenosine + Orthophosphate <=> Adenine + alpha-D-Ribose 1-phosphate  (cytosol)
   Genes: SA0131 or SA1940

22. Deoxyadenosine:orthophosphate ribosyltransferase (R02557), EC 2.4.2.1
   Deoxyadenosine + Orthophosphate <=> Adenine + 2-Deoxy-D-ribose 1-phosphate  (cytosol)
   Genes: SA0131 or SA1940

23. Xanthosine:orthophosphate ribosyltransferase (R02297), EC 2.4.2.1, 2.4.2.-
   Xanthosine + Orthophosphate <=> Xanthine + alpha-D-Ribose 1-phosphate  (cytosol)
   Genes: SA0131 or SA1940

24. D-Ribose 1,5-phosphomutase (R01057), EC 5.4.2.2, 5.4.2.7
   alpha-D-Ribose 1-phosphate <=> D-Ribose 5-phosphate  (cytosol)
   Genes: SA2279 or SA0134

25. ADPribose ribophosphohydrolase (R01054), EC 3.6.1.13, 3.6.1.21, 3.6.1.53, 3.6.1.-
   ADP-ribose + H2O <=> AMP + D-Ribose 5-phosphate  (cytosol)
   Genes: SA1330

26. ATP:(d)GMP phosphotransferase (R00332), EC 2.7.4.8
   ATP + GMP <=> ADP + GDP  (cytosol)
   Genes: SA1052

27. Guanosine 5'-monophosphate phosphohydrolase (R01227), EC 3.1.3.5
   GMP + H2O <=> Guanosine + Orthophosphate  (cytosol)

28. Guanosine 3'-phosphate phosphohydrolase (R02148), EC 3.1.3.6
   Guanosine 3'-phosphate + H2O <=> Guanosine + Orthophosphate  (cytosol)

29. Xanthosine-5'-phosphate:ammonia ligase (AMP-forming) (R01230), EC 6.3.5.2
   ATP + Xanthosine 5'-phosphate + Ammonia <=> AMP + Diphosphate + GMP  (cytosol)
   Genes: SA0376

30. Xanthosine 5'-phosphate phosphohydrolase (R02719), EC 3.1.3.5
   Xanthosine 5'-phosphate + H2O <=> Xanthosine + Orthophosphate  (cytosol)

31. ATP:pyruvate O2-phosphotransferase (R00200), EC 2.7.1.40
   ATP + Pyruvate <=> ADP + Phosphoenolpyruvate  (cytosol)
   Genes: SA1520

32. GTP:pyruvate O2-phosphotransferase (R00430), EC 2.7.1.40
   GTP + Pyruvate <=> GDP + Phosphoenolpyruvate  (cytosol)
   Genes: SA1520

33. dATP:pyruvate O2-phosphotransferase (R01138), EC 2.7.1.40
   dATP + Pyruvate <=> dADP + Phosphoenolpyruvate  (cytosol)
   Genes: SA1520

34. dATP:pyruvate O2-phosphotransferase (R01858), EC 2.7.1.40
   dGTP + Pyruvate <=> dGDP + Phosphoenolpyruvate  (cytosol)
   Genes: SA1520

35. Ribonucleotide reductase: GDP (R02019), EC 1.17.4.1
   dGDP + Thioredoxin disulfide + H2O <=> GDP + Thioredoxin  (cytosol)
   Genes: SA0686 or SA0687

36. Ribonucleotide reductase: ADP (R02017), EC 1.17.4.1
   dADP + Thioredoxin disulfide + H2O <=> Thioredoxin + ADP  (cytosol)
   Genes: SA0686 or SA0687

37. Ribonucleotide reductase: ATP (R02014), EC 1.17.4.2
   dATP + Thioredoxin disulfide + H2O <=> ATP + Thioredoxin  (cytosol)

38. Ribonucleotide reductase: GTP (R02020), EC 1.17.4.2
   dGTP + Thioredoxin disulfide + H2O <=> GTP + Thioredoxin  (cytosol)

39. ATP:nucleoside-diphosphate phosphatransferase (R01857), EC 2.7.4.6
   ATP + dGDP <=> ADP + dGTP  (cytosol)
   Genes: SA1301

40. Deoxyguanosine 5'-triphosphate:DNA deoxynucleotidyltransferase (R00376), EC 2.7.7.7
   dGTP <=> Diphosphate  (cytosol)
   Genes: SA0002 or SA0436 or SA0442 or SA1107 or SA1415 or SA1513 or SA1525 or SA1710 or SA1711

41. ATP:(d)GMP phosphotransferase (R02090), EC 2.7.4.8, 2.7.4.12
   ATP + dGMP <=> ADP + dGDP  (cytosol)
   Genes: SA1052

42. ATP:AMP phosphotransferase (R01547), EC 2.7.4.3, 2.7.4.11
   ATP + dAMP <=> ADP + dADP  (cytosol)
   Genes: SA2027

43. ATP:nucleoside-diphosphate phosphatransferase (R01137), EC 2.7.4.6
   ATP + dADP <=> ADP + dATP  (cytosol)
   Genes: SA1301

44. Deoxyadenosine 5'-triphosphate:DNA deoxynucleotidyltransferase (R00375), EC 2.7.7.7
   dATP <=> Diphosphate  (cytosol)
   Genes: SA0002 or SA0436 or SA0442 or SA1107 or SA1415 or SA1513 or SA1525 or SA1710 or SA1711

45. ATP:carbamate phosphotransferase (R00150), EC 2.7.2.2
   ATP + Ammonia + CO2 <=> ADP + Carbamoyl phosphate  (cytosol)
   Genes: SA1013 or SA2425

46. ATP:AMP phosphotransferase (R00127), EC 2.7.4.3
   ATP + AMP <=> 2 ADP  (cytosol)
   Genes: SA2027

47. ATP:nucleoside-diphosphate phosphatransferase (R00330), EC 2.7.4.6
   ATP + GDP <=> ADP + GTP  (cytosol)
   Genes: SA1301

48. ATP:nucleoside-diphosphate phosphatransferase (R00722), EC 2.7.4.6
   ATP + IDP <=> ADP + ITP  (cytosol)
   Genes: SA1301

49. ATP:nucleoside-diphosphate phosphatransferase (R03530), EC 2.7.4.6
   ATP + dIDP <=> ADP + dITP  (cytosol)
   Genes: SA1301

50. ATP:GTP 3'-pyrophosphotransferase (R00429), EC 2.7.6.5
   ATP + GTP <=> AMP + Guanosine 3'-diphosphate 5'-triphosphate  (cytosol)
   Genes: SA0864 or SA1460 or SA2297

51. ATP:polynucleotide adenylyltransferase (R00435), EC 2.7.7.6, 2.7.7.19, 2.7.7.48
   ATP <=> Diphosphate  (cytosol)
   Genes: SA0500 or SA0501 or SA1053 or SA2023

52. Guanosine 5'-triphosphate:RNA nucleotidyltransferase (DNA-directed) (R00441), EC 2.7.7.6, 2.7.7.48
   GTP <=> Diphosphate  (cytosol)
   Genes: SA0500 or SA0501 or SA1053 or SA2023

53. Adenosine 5'-monophosphate phosphohydrolase (R00183), EC 3.1.3.5
   AMP + H2O <=> Adenosine + Orthophosphate  (cytosol)

54. ATP:adenosine 5'-phosphotransferase (R00185), EC 2.7.1.20, 2.7.1.74
   ATP + Adenosine <=> ADP + AMP  (cytosol)
   Genes: SA0514

55. 3'-Adenosine monophosphate phosphohydrolase (R01562), EC 3.1.3.6
   3'-AMP + H2O <=> Adenosine + Orthophosphate  (cytosol)

56. Inosine 5'-monophosphate phosphohydrolase (R01126), EC 3.1.3.5, 3.1.3.99
   IMP + H2O <=> Inosine + Orthophosphate  (cytosol)

57. 2',3'-Cyclic AMP 3'-nucleotidohydrolase (R03537), EC 3.1.4.16
   2',3'-Cyclic AMP + H2O <=> 3'-AMP  (cytosol)

58. 2',3'-Cyclic GMP 3'-nucleotidohydrolase (R05135), EC 3.1.4.16
   2',3'-Cyclic GMP + H2O <=> Guanosine 3'-phosphate  (cytosol)

59. Guanosine-3',5'-bis(diphosphate) 3'-pyrophosphohydrolase (R00336), EC 3.1.7.2
   Guanosine 3',5'-bis(diphosphate) + H2O <=> GDP + Diphosphate  (cytosol)

60. Urea amidohydrolase (R00131), EC 3.5.1.5
   Urea + H2O <=> CO2 + 2 Ammonia  (cytosol)
   Genes: SA2082 or SA2083 or SA2084

61. ATP phosphohydrolase (protein-secreting) (R00086), EC 3.6.1.3, 3.6.1.5, 3.6.1.8, 3.6.1.15
   ATP + H2O <=> ADP + Orthophosphate  (cytosol)
   Genes: SAP015

62. 1-(5-Phosphoribosyl)-5-amino-4-carboxyimidazole:L-aspartate ligase (R04591), EC 6.3.2.6
   ATP + 1-(5-Phospho-D-ribosyl)-5-amino-4-imidazolecarboxylate + L-Aspartate <=> ADP + Orthophosphate + 1-(5'-Phosphoribosyl)-5-amino-4-(N-succinocarboxamide)-imidazole  (cytosol)
   Genes: SA0918

63. 1-(5'-Phosphoribosyl)-5-amino-4-(N-succinocarboxamide)-imidazole (R04559), EC 4.3.2.2
   1-(5'-Phosphoribosyl)-5-amino-4-(N-succinocarboxamide)-imidazole <=> Fumarate + 1-(5'-Phosphoribosyl)-5-amino-4-imidazolecarboxamide  (cytosol)
   Genes: SA1724

64. N6-(1,2-Dicarboxyethyl)AMP AMP-lyase (R01083), EC 4.3.2.2
   N6-(1,2-Dicarboxyethyl)-AMP <=> Fumarate + AMP  (cytosol)
   Genes: SA1724

65. 10-Formyltetrahydrofolate:5'-phosphoribosyl-5-amino-4- (R04560), EC 2.1.2.3
   10-Formyltetrahydrofolate + 1-(5'-Phosphoribosyl)-5-amino-4-imidazolecarboxamide <=> Tetrahydrofolate + 1-(5'-Phosphoribosyl)-5-formamido-4-imidazolecarboxamide  (cytosol)
   Genes: SA0925

66. 10-Formyltetrahydrofolate:5'-phosphoribosylglycinamide (R04325), EC 2.1.2.2
   10-Formyltetrahydrofolate + 5'-Phosphoribosylglycinamide <=> Tetrahydrofolate + 5'-Phosphoribosyl-N-formylglycinamide  (cytosol)
   Genes: SA0924

67. IMP 1,2-hydrolase (decyclizing) (R01127), EC 3.5.4.10
   IMP + H2O <=> 1-(5'-Phosphoribosyl)-5-formamido-4-imidazolecarboxamide  (cytosol)
   Genes: SA0925

68. 5-Phospho-D-ribosylamine:glycine ligase (ADP-forming) (R04144), EC 6.3.4.13
   ATP + 5-Phosphoribosylamine + Glycine <=> ADP + Orthophosphate + 5'-Phosphoribosylglycinamide  (cytosol)
   Genes: SA0926

69. IMP:L-aspartate ligase (GDP-forming) (R01135), EC 6.3.4.4
   GTP + IMP + L-Aspartate <=> GDP + Orthophosphate + N6-(1,2-Dicarboxyethyl)-AMP  (cytosol)
   Genes: SA0016

70. Polyribonucleotide:orthophosphate nucleotidyltransferase (R00437), EC 2.7.7.8
   Orthophosphate <=> ADP  (cytosol)
   Genes: SA1117

71. Polyribonucleotide:orthophosphate nucleotidyltransferase (R00439), EC 2.7.7.8
   Orthophosphate <=> GDP  (cytosol)
   Genes: SA1117

72. ATP:deoxyguanosine 5'-phosphotransferase (R01967), EC 2.7.1.113
   ATP + Deoxyguanosine <=> ADP + dGMP  (cytosol)
   Genes: SA0515

73. 2'-Deoxyguanosine 5'-monophosphate phosphohydrolase (R01968), EC 3.1.3.5, 3.1.3.89
   dGMP + H2O <=> Deoxyguanosine + Orthophosphate  (cytosol)

74. 2'-Deoxyadenosine 5'-monophosphate phosphohydrolase (R02088), EC 3.1.3.5, 3.1.3.89
   dAMP + H2O <=> Deoxyadenosine + Orthophosphate  (cytosol)

75. ATP:deoxyadenosine 5'-phosphotransferase (R02089), EC 2.7.1.76
   ATP + Deoxyadenosine <=> ADP + dAMP  (cytosol)
   Genes: SA0514